Candidate Homo sapiens genes, from OCR of the figure and alias matching: STAT3, VIM, RBM3, ZAN, MMP9, MMP2

Caption: Mechanism model of EMT-regulated by RBM3 in HCC. RBM3 promotes the EMT process by activating STAT3 signaling pathway in two ways. One is that RBM3 upregulates STAT3 expression by binding to STAT3 mRNA, and the other is that RBM3 increases the phosphorylation of STAT3. Moreover, RBM3 accelerates the migration and invasion of HCC cells, and upregulates MMP9, MMP2 and VEGF expression. Furthermore, as an upstream target of RBM3, microRNA-383 inhibits RBM3 expression by binding to the 3ʹUTR of RBM3 mRNA.
Paper: RNA Binding Motif Protein 3 Promotes Cell Metastasis and Epithelial–Mesenchymal Transition Through STAT3 Signaling Pathway in Hepatocellular Carcinoma. Lu Zhang, et al. J Hepatocell Carcinoma. 2022;9:405-422. PMC9112182, F7
Pathway figure: RNA Binding Motif Protein 3 Promotes Cell Metastasis and Epithelial–Mesenchymal Transition Through STAT3 Signaling Pathway in Hepatocellular Carcinoma
